MNXR186490: reaction in the MetaNetX namespace

Reaction: alpha-lactose (MNXM1104434) + an alpha-D-galactoside (MNXM41032) = Alcohols (MNXM491162) + alpha-D-Gal-(1->4)-beta-D-Gal-(1->4)-D-Glc (MNXM735648)
Not balanced or not checked.

The same reaction in each source database:
- ModelSEED rxn45761: LACT + Alpha-D-Galactosides = Alcohols + alpha-D-Galp-(1->4)-beta-D-Galp-(1->4)-D-Glcp
